1,2-D-Glucosyl-5-D-(galactosyloxy)-L-lysine-procollagen (cpd12607) in ModelSEED biochemistry

formula C18H34N2O12R2, charge 2, mass 513.0; SMILES *[NH2+][C@@H](CC[C@H](C[NH3+])O[C@@H]1O[C@H](CO)[C@H](O)[C@H](O)[C@H]1O[C@H]1O[C@H](CO)[C@@H](O)[C@H](O)[C@H]1O)C(*)=O

Synonyms: (5R)-5-O-[alpha-D-glucosyl-(1->2)-beta-D-galactosyl]-5-hydroxy-L-lysine residue; 1,2-D-glucosyl-5-D-(galactosyloxy)-L-lysine-[procollagen]; Procollagen alpha-D-glucosyl-1,2-beta-D-galactosyl-L-hydroxylysine; a [procollagen]-(5R)-5-O-[alpha-D-glucosyl-(1->2)-beta-D-galactosyl]-5-hydroxy-L-lysine

KEGG C04759; MetaCyc 12-D-GLUCOSYL-5-D-GALACTOSYLOXY-L-LYS; ChEBI 133452

Formed in:
- UDP-glucose + Procollagen 5-(D-galactosyl)-L-lysine <=> UDP + 1,2-D-Glucosyl-5-D-(galactosyloxy)-L-lysine-procollagen (rxn06708, EC 2.4.1.66)
- PROCOLLAGEN-5-GALACTOSYLOXY-L-LYSINE + UDP-GLUCOSE <=> UDP + H+ + 1,2-D-Glucosyl-5-D-(galactosyloxy)-L-lysine-procollagen (rxn20610, EC 2.4.1.66)
- UDP-glucose + PROCOLLAGEN-5-GALACTOSYLOXY-L-LYSINE <=> UDP + H+ + 1,2-D-Glucosyl-5-D-(galactosyloxy)-L-lysine-procollagen (rxn42143, EC 2.4.1.66)
Consumed in:
- H2O + 1,2-D-Glucosyl-5-D-(galactosyloxy)-L-lysine-procollagen <=> D-Glucose + PROCOLLAGEN-5-GALACTOSYLOXY-L-LYSINE (rxn43494, EC 3.2.1.107)